A lipid-related gene of Macaca mulatta (LIPID MAPS Proteome Database).

KEGG pathways: Glycerolipid metabolism; Glycerophospholipid metabolism; Metabolic pathways; Triacylglycerol biosynthesis
GO function: glycerol-3-phosphate O-acyltransferase activity (IEA)
GO process: acyl-CoA metabolic process (IEA); defense response to virus (IEA); fatty acid homeostasis (IEA); fatty acid metabolic process (IEA); glycerophospholipid metabolic process (IEA); interleukin-2 secretion (IEA); negative regulation of activation-induced cell death of T cells (IEA); phospholipid biosynthetic process (IEA); phospholipid homeostasis (IEA); positive regulation of activated T cell proliferation (IEA); positive regulation of multicellular organism growth (IEA); regulation of cytokine secretion (IEA); response to glucose (IEA); triglyceride biosynthetic process (IEA)
GO component: mitochondrial inner membrane (IEA); plasma membrane (IEA)
Domains: Glycerol-3-phosphate O-acyltransferase/Dihydroxyacetone phosphate acyltransferase; Glycerol-3-phosphate acyltransferase, PlsB; Phospholipid/glycerol acyltransferase

This is GPAM, glycerol-3-phosphate acyltransferase, mitochondrial (Macaca mulatta).